# NAD(P) transhydrogenase, mitochondrial (NNT, UniProt Q13423)

Organism: Homo sapiens
EC: 1.6.1.2
Copies in the complex: 2

## Function
The transhydrogenation between NADH and NADP is coupled to respiration and ATP hydrolysis and functions as a proton pump across the membrane. May play a role in reactive oxygen species (ROS) detoxification in the adrenal gland.

## Reactions catalysed
NAD + NADPH => NADP + NADH